Raloxifene Hydrochloride
Cavia porcellus, Comparative Toxicogenomics Database, MeSH D020849

Interactions in context:
- Raloxifene Hydrochloride inhibits the reaction [[Cycloheximide co-treated with Estradiol] results in increased expression of FOS mRNA] (PMID 1505453)
